TP53 Regulates Transcription of DNA Repair Genes (SBML model, repository LucaSforza/apricopt-sbml2sim) (part 1 of 2)

Organism: Homo sapiens
Publication: PMID 10984493, PMID 11350971, PMID 15781865, PMID 11971958, PMID 9063748, PMID 11988847, PMID 25712099, PMID 22012619, PMID 24662513, PMID 25429106, PMID 22988298, PMID 23139867, PMID 12771027, PMID 12170774, PMID 20096807, PMID 9858527, PMID 18187580, PMID 26773055
Annotated as: Reactome R-HSA-6796648

Several DNA repair genes contain p53 response elements and their transcription is positively regulated by TP53 (p53). TP53-mediated regulation probably ensures increased protein level of DNA repair genes under genotoxic stress.TP53 directly stimulates transcription of several genes involved in DNA mismatch repair, including MSH2 (Scherer et al. 2000, Warnick et al. 2001), PMS2 and MLH1 (Chen and Sadowski 2005). TP53 also directly stimulates transcription of DDB2, involved in nucleotide excision repair (Tan and Chu 2002), and FANCC, involved in the Fanconi anemia pathway that repairs DNA interstrand crosslinks (Liebetrau et al. 1997). Other p53 targets that can influence DNA repair functions are RRM2B (Kuo et al. 2012), XPC (Fitch et al. 2003), GADD45A (Amundson et al. 2002), CDKN1A (Cazzalini et al. 2010) and PCNA (Xu and Morris 1999). Interestingly, the responsiveness of some of these DNA repair genes to p53 activation has been shown in human cells but not for orthologous mouse genes (Jegga et al. 2008, Tan and Chu 2002). Contrary to the positive modulation of nucleotide excision repair (NER) and mismatch repair (MMR), p53 can negatively modulate base excision repair (BER), by down-regulating the endonuclease APEX1 (APE1), acting in concert with SP1 (Poletto et al. 2016).Expression of several DNA repair genes is under indirect TP53 control, through TP53-mediated stimulation of cyclin K (CCNK) expression (Mori et al. 2002). CCNK is the activating cyclin for CDK12 and CDK13 (Blazek et al. 2013). The complex of CCNK and CDK12 binds and phosphorylates the C-terminal domain of the RNA polymerase II subunit POLR2A, which is necessary for efficient transcription of long DNA repair genes, including BRCA1, ATR, FANCD2, FANCI, ATM, MDC1, CHEK1 and RAD51D. Genes whose transcription is regulated by the complex of CCNK and CDK12 are mainly involved in the repair of DNA double strand breaks and/or the Fanconi anemia pathway (Blazek et al. 2011, Cheng et al. 2012, Bosken et al. 2014, Bartkowiak and Greenleaf 2015, Ekumi et al. 2015).

Compartments: nucleoplasm (size 3.52e-13) GO:0005654

Species
- DDB2 Gene [nucleoplasm]: symbol species_6806606; Reactome R-HSA-6806606. Derived from a Reactome EntityWithAccessionedSequence. This is a protein
- p-S15,S20-TP53 Tetramer:MLH1 Gene [nucleoplasm]: symbol species_6806584; initial 0; Reactome R-HSA-6806584; UniProt P04637 TP53. Derived from a Reactome Complex. Here is Reactomes nested structure for this complex: (ENSG00000076242, 4xP04637). Reactome uses a nested structure for complexes, which cannot be fully represented in SBML Level 3 Version 1 core
- FANCC [nucleoplasm]: symbol species_419530; initial 0; UniProt Q00597 FANCC; Reactome R-HSA-419530; Reactome R-MMU-419530; Reactome R-RNO-419530; Reactome R-CFA-419530; Reactome R-BTA-419530; Reactome R-SSC-419530; Reactome R-XTR-419530. Derived from a Reactome EntityWithAccessionedSequence. This is a protein
- CCNK:CDK12:Elongation Complex at DNA Repair Genes [nucleoplasm]: symbol species_6797614; Reactome R-HSA-6797614; UniProt Q15370 ELOB; UniProt Q14241 ELOA; UniProt Q9Y5B9 SUPT16H; UniProt Q9H3P2 NELFA; UniProt P18615 NELFE; UniProt P50613 CDK7; UniProt Q15369 ELOC. Derived from a Reactome Complex. Here is Reactomes nested structure for this complex: (ENST00000419585, Q15370, Q14241, Q9Y5B9, Q9H3P2, ENST00000345365, P18615, P50613, Q15369, P61218, P13984, Q9NYV4, Q9Y5B0, ENST00000278616, ENST00000350721, P51946, P51948, ENSG00000012048, Q8WX92, P62875, P52434, 2xO75909, P52435, Q08945, Q13888, Q13889, P53803, P55199, ENSG00000149554, P24928, ENSG00000140525, O15514, O60583, ENSG00000185379, P63272, Q6ZYL4, P19447, P32780, P19387, O60563, P36954, ENSG00000175054, P18074, ENSG00000144554, P19388, ENST00000376406, P50750, Q92759, ENST00000357654, P62487, Q8I
- p-S15,S20-TP53 Tetramer:PMS2 Gene [nucleoplasm]: symbol species_6806574; initial 0; Reactome R-HSA-6806574; UniProt P04637 TP53. Derived from a Reactome Complex. Here is Reactomes nested structure for this complex: (4xP04637, ENSG00000122512). Reactome uses a nested structure for complexes, which cannot be fully represented in SBML Level 3 Version 1 core
- FANCC Gene [nucleoplasm]: symbol species_6806593; Reactome R-HSA-6806593. Derived from a Reactome EntityWithAccessionedSequence. This is a protein
- PMS2 Gene [nucleoplasm]: symbol species_6806576; Reactome R-HSA-6806576. Derived from a Reactome EntityWithAccessionedSequence. This is a protein
- AP-1 [nucleoplasm]: symbol species_6806560; Reactome R-HSA-6806560; UniProt P05412 JUN; UniProt P01100 FOS; UniProt P15336 ATF2. Derived from a Reactome DefinedSet. This is a list of alternative entities, any of which can perform the given function
- MSH2 Gene [nucleoplasm]: symbol species_6806564; Reactome R-HSA-6806564. Derived from a Reactome EntityWithAccessionedSequence. This is a protein
- AP-1:p-S15,S20-TP53 Tetramer:MSH2 Gene [nucleoplasm]: symbol species_6806565; initial 0; Reactome R-HSA-6806565; UniProt P05412 JUN; UniProt P01100 FOS; UniProt P04637 TP53; UniProt P15336 ATF2. Derived from a Reactome Complex. Here is Reactomes nested structure for this complex: (2xP05412, P01100, ENSG00000095002, 4xP04637, P15336). Reactome uses a nested structure for complexes, which cannot be fully represented in SBML Level 3 Version 1 core
- MLH1 Gene [nucleoplasm]: symbol species_6806585; Reactome R-HSA-6806585. Derived from a Reactome EntityWithAccessionedSequence. This is a protein
- CCNK [nucleoplasm]: symbol species_6796619; UniProt O75909 CCNK; Reactome R-HSA-6796619; Reactome R-MMU-6796619; Reactome R-RNO-6796619; Reactome R-CFA-6796619; Reactome R-BTA-6796619; Reactome R-SSC-6796619; Reactome R-DRE-6796619. Derived from a Reactome EntityWithAccessionedSequence. This is a protein
- CDK13 [nucleoplasm]: symbol species_6797014; UniProt Q14004 CDK13; Reactome R-HSA-6797014; Reactome R-MMU-6797014; Reactome R-RNO-6797014; Reactome R-CFA-6797014; Reactome R-BTA-6797014; Reactome R-SSC-6797014; Reactome R-XTR-6797014. Derived from a Reactome EntityWithAccessionedSequence. This is a protein
- MSH2 [nucleoplasm]: symbol species_5357525; initial 0; UniProt P43246 MSH2; Reactome R-HSA-5357525; Reactome R-MMU-5357525; Reactome R-RNO-5357525; Reactome R-CFA-5357525; Reactome R-BTA-5357525; Reactome R-SSC-5357525; Reactome R-DRE-5357525. Derived from a Reactome EntityWithAccessionedSequence. This is a protein
- CCNK Gene [nucleoplasm]: symbol species_6796652; Reactome R-HSA-6796652. Derived from a Reactome EntityWithAccessionedSequence. This is a protein
- CCNK:CDK12 [nucleoplasm]: symbol species_6797095; Reactome R-HSA-6797095; UniProt O75909 CCNK; UniProt Q9NYV4 CDK12; Reactome R-MMU-6797095; Reactome R-RNO-6797095; Reactome R-CFA-6797095; Reactome R-BTA-6797095; Reactome R-SSC-6797095. Derived from a Reactome Complex. Here is Reactomes nested structure for this complex: (O75909, Q9NYV4). Reactome uses a nested structure for complexes, which cannot be fully represented in SBML Level 3 Version 1 core
- BRCA1, ATR, FANCD2, FANCI, ATM, MDC1, CHEK1, RAD51D [nucleoplasm]: symbol species_6797713; initial 0; Reactome R-HSA-6797713; UniProt O75771 RAD51D; UniProt Q9NVI1 FANCI; UniProt P38398 BRCA1; UniProt Q13315 ATM; UniProt Q9BXW9 FANCD2; UniProt Q13535 ATR; UniProt O14757 CHEK1. Derived from a Reactome CandidateSet. A list of entities, one or more of which might perform the given function
- ADP [nucleoplasm]: symbol species_113582; initial 0; CHEBI:456216; Reactome R-ALL-113582. Derived from a Reactome SimpleEntity. This is a small compound
- p-S15,S20-TP53 Tetramer:DDB2 Gene [nucleoplasm]: symbol species_6806601; initial 0; Reactome R-HSA-6806601; UniProt P04637 TP53. Derived from a Reactome Complex. Here is Reactomes nested structure for this complex: (ENSG00000134574, 4xP04637). Reactome uses a nested structure for complexes, which cannot be fully represented in SBML Level 3 Version 1 core
- CCNK:CDK12:CDK12-Phosphorylated Elongation Complex at DNA repair genes [nucleoplasm]: symbol species_6797602; initial 0; Reactome R-HSA-6797602; UniProt Q15370 ELOB; UniProt Q14241 ELOA; UniProt Q9Y5B9 SUPT16H; UniProt Q9H3P2 NELFA; UniProt P18615 NELFE; UniProt P50613 CDK7; UniProt Q15369 ELOC. Derived from a Reactome Complex. Here is Reactomes nested structure for this complex: (ENST00000419585, Q15370, Q14241, Q9Y5B9, Q9H3P2, ENST00000345365, P18615, P50613, Q15369, P61218, P13984, Q9NYV4, Q9Y5B0, ENST00000278616, ENST00000350721, P51946, P51948, ENSG00000012048, Q8WX92, P62875, P52434, 2xO75909, P52435, Q08945, Q13888, Q13889, P53803, P55199, P24928, ENSG00000149554, O15514, ENSG00000140525, O60583, ENSG00000185379, P63272, Q6ZYL4, P19447, P32780, P19387, O60563, P36954, ENSG00000175054, P18074, P19388, ENSG00000144554, ENST00000376406, P50750, Q92759, ENST00000357654, P62487, Q8I
- CDK12 [nucleoplasm]: symbol species_6797012; UniProt Q9NYV4 CDK12; Reactome R-HSA-6797012; Reactome R-MMU-6797012; Reactome R-RNO-6797012; Reactome R-CFA-6797012; Reactome R-BTA-6797012; Reactome R-SSC-6797012; Reactome R-DRE-6797012. Derived from a Reactome EntityWithAccessionedSequence. This is a protein
- Elongation Complex at DNA Repair Genes [nucleoplasm]: symbol species_6797611; Reactome R-HSA-6797611; UniProt Q15370 ELOB; UniProt Q14241 ELOA; UniProt Q9Y5B9 SUPT16H; UniProt Q9H3P2 NELFA; UniProt P18615 NELFE; UniProt P50613 CDK7; UniProt Q15369 ELOC. Derived from a Reactome Complex. Here is Reactomes nested structure for this complex: (ENST00000419585, Q15370, Q14241, Q9Y5B9, Q9H3P2, ENST00000345365, P18615, P50613, Q15369, P61218, P13984, Q9Y5B0, ENST00000278616, ENST00000350721, P51946, P51948, ENSG00000012048, Q8WX92, P62875, P52434, O75909, P52435, Q08945, Q13888, Q13889, P53803, P55199, ENSG00000149554, P24928, ENSG00000140525, O15514, O60583, ENSG00000185379, P63272, Q6ZYL4, P19447, P32780, P19387, O60563, P36954, ENSG00000175054, P18074, ENSG00000144554, P19388, ENST00000376406, P50750, Q92759, ENST00000357654, P62487, Q8IXH7, ENST0
- MLH1 [nucleoplasm]: symbol species_912495; initial 0; UniProt P40692 MLH1; Reactome R-HSA-912495; Reactome R-MMU-912495; Reactome R-RNO-912495; Reactome R-CFA-912495; Reactome R-BTA-912495; Reactome R-SSC-912495; Reactome R-DRE-912495. Derived from a Reactome EntityWithAccessionedSequence. This is a protein
- DDB2 [nucleoplasm]: symbol species_53491; initial 0; UniProt Q92466 DDB2; Reactome R-HSA-53491; Reactome R-MMU-53491; Reactome R-RNO-53491; Reactome R-CFA-53491; Reactome R-BTA-53491; Reactome R-SSC-53491; Reactome R-DRE-53491. Derived from a Reactome EntityWithAccessionedSequence. This is a protein
- ATP [nucleoplasm]: symbol species_29358; CHEBI:30616; Reactome R-ALL-29358. Derived from a Reactome SimpleEntity. This is a small compound
- PMS2 [nucleoplasm]: symbol species_5357527; initial 0; UniProt P54278 PMS2; Reactome R-HSA-5357527; Reactome R-MMU-5357527; Reactome R-RNO-5357527; Reactome R-CFA-5357527; Reactome R-BTA-5357527; Reactome R-SSC-5357527; Reactome R-DRE-5357527. Derived from a Reactome EntityWithAccessionedSequence. This is a protein
- CCNK:CDK13 [nucleoplasm]: symbol species_6797094; initial 0; Reactome R-HSA-6797094; UniProt O75909 CCNK; UniProt Q14004 CDK13; Reactome R-MMU-6797094; Reactome R-RNO-6797094; Reactome R-CFA-6797094; Reactome R-BTA-6797094; Reactome R-SSC-6797094. Derived from a Reactome Complex. Here is Reactomes nested structure for this complex: (O75909, Q14004). Reactome uses a nested structure for complexes, which cannot be fully represented in SBML Level 3 Version 1 core
- DNA repair genes regulated by CDK12 [nucleoplasm]: symbol species_6797615; Reactome R-HSA-6797615; Reactome R-MMU-6797615; Reactome R-RNO-6797615; Reactome R-CFA-6797615; Reactome R-BTA-6797615; Reactome R-SSC-6797615; Reactome R-DRE-6797615; Reactome R-XTR-6797615. Derived from a Reactome CandidateSet. A list of entities, one or more of which might perform the given function
- p-S15,S20-TP53 Tetramer:FANCC Gene [nucleoplasm]: symbol species_6806590; initial 0; Reactome R-HSA-6806590; UniProt P04637 TP53. Derived from a Reactome Complex. Here is Reactomes nested structure for this complex: (4xP04637, ENSG00000158169). Reactome uses a nested structure for complexes, which cannot be fully represented in SBML Level 3 Version 1 core
- p-S15,S20-TP53 Tetramer [nucleoplasm]: symbol species_3222171; Reactome R-HSA-3222171; UniProt P04637 TP53; Reactome R-MMU-3222171; Reactome R-RNO-3222171; Reactome R-CFA-3222171; Reactome R-BTA-3222171; Reactome R-SSC-3222171; Reactome R-DRE-3222171. Derived from a Reactome Complex. Here is Reactomes nested structure for this complex: (4xP04637). Reactome uses a nested structure for complexes, which cannot be fully represented in SBML Level 3 Version 1 core
- p-S15,S20-TP53 Tetramer:CCNK Gene [nucleoplasm]: symbol species_6796650; initial 0; Reactome R-HSA-6796650; UniProt P04637 TP53. Derived from a Reactome Complex. Here is Reactomes nested structure for this complex: (4xP04637, ENSG00000090061). Reactome uses a nested structure for complexes, which cannot be fully represented in SBML Level 3 Version 1 core
- Average of species_6806606: symbol avg_species_6806606; initial 0
- Average of species_6797614: symbol avg_species_6797614; initial 0
- Average of species_6806593: symbol avg_species_6806593; initial 0
- Average of species_6806576: symbol avg_species_6806576; initial 0
- Average of species_6806560: symbol avg_species_6806560; initial 0
- Average of species_6806564: symbol avg_species_6806564; initial 0
- Average of species_6806585: symbol avg_species_6806585; initial 0
- Average of species_6796619: symbol avg_species_6796619; initial 0
- Average of species_6797014: symbol avg_species_6797014; initial 0
- Average of species_6796652: symbol avg_species_6796652; initial 0
- Average of species_6797095: symbol avg_species_6797095; initial 0
- Average of species_6797012: symbol avg_species_6797012; initial 0
- Average of species_6797611: symbol avg_species_6797611; initial 0
- Average of species_29358: symbol avg_species_29358; initial 0
- Average of species_6797615: symbol avg_species_6797615; initial 0
- Average of species_3222171: symbol avg_species_3222171; initial 0
- Average of species_6796650: symbol avg_species_6796650; initial 0
- Average of species_6806590: symbol avg_species_6806590; initial 0
- Average of species_6797094: symbol avg_species_6797094; initial 0
- Average of species_6806584: symbol avg_species_6806584; initial 0
- Average of species_419530: symbol avg_species_419530; initial 0
- Average of species_6806574: symbol avg_species_6806574; initial 0
- Average of species_912495: symbol avg_species_912495; initial 0
- Average of species_6806565: symbol avg_species_6806565; initial 0
- Average of species_5357525: symbol avg_species_5357525; initial 0
- Average of species_6806601: symbol avg_species_6806601; initial 0
- Average of species_6797713: symbol avg_species_6797713; initial 0
- Average of species_5357527: symbol avg_species_5357527; initial 0
- Average of species_53491: symbol avg_species_53491; initial 0
- Average of species_113582: symbol avg_species_113582; initial 0
- Average of species_6797602: symbol avg_species_6797602; initial 0

Reactions
1. TP53 stimulates MLH1 expression: MLH1 Gene [nucleoplasm] => MLH1 [nucleoplasm]
   stimulator: p-S15,S20-TP53 Tetramer:MLH1 Gene [nucleoplasm]
   rate = species_6806584^10 / (k_activator_modifierspeciesreference_6806392_positiveregulator_6806584^10 + species_6806584^10) * k_forcat_reaction_6806392 * species_6806585
   Reactome R-HSA-6806392, PMID 15781865
   TP53 (p53) stimulates transcription of the MLH1 gene, involved in DNA mismatch repair, by binding to the p53 response element in the first intron of the MLH1 gene (Chen and Sadowski 2005).
2. CDK12 phosphorylates RNA Pol II CTD at DNA repair genes: ATP [nucleoplasm] + CCNK:CDK12:Elongation Complex at DNA Repair Genes [nucleoplasm] => CCNK:CDK12:CDK12-Phosphorylated Elongation Complex at DNA repair genes [nucleoplasm] + ADP [nucleoplasm]
   catalyst: CCNK:CDK12:Elongation Complex at DNA Repair Genes [nucleoplasm]
   rate = species_6797614^10 / (k_activator_modifierspeciesreference_6797606_catalyst_6797614^10 + species_6797614^10) * k_forcat_reaction_6797606 * species_29358 * species_6797614
   Reactome R-HSA-6797606, GO:0004693, EC 2.7.11.22, PMID 22012619, PMID 25561469, PMID 25429106, PMID 22988298, PMID 24662513
   CDK12, in complex with CCNK (cyclin K), phosphorylates heptapeptide repeats in the C-terminal domain (CTD) of the RNA polymerase II (RNA Pol II) subunit POLR2A. CDK12 may require phosphorylation of its threonine residue T893 to achieve full catalytic activity, but the activating kinase is not known. CDK12-mediated phosphorylation of the CTD of POLR2A occurs after the heptapeptide repeats in the CTD of POLR2A undergo phosphorylation by the CDK9-containing P-TEFb complex. It is unclear whether CDK12 acts on the second serine or the fifth serine or both in the YSPTSPS repeats. The mammalian POLR2A contains 52 heptapeptide repeats that start at amino acid position 1615. The exact localization of CDK9 and CDK12 target sites relative to the full-length POLR2A is not known. CDK12-mediated phospho
3. TP53 stimulates PMS2 expression: PMS2 Gene [nucleoplasm] => PMS2 [nucleoplasm]
   stimulator: p-S15,S20-TP53 Tetramer:PMS2 Gene [nucleoplasm]
   rate = species_6806574^10 / (k_activator_modifierspeciesreference_6806405_positiveregulator_6806574^10 + species_6806574^10) * k_forcat_reaction_6806405 * species_6806576
   Reactome R-HSA-6806405, PMID 15781865
   TP53 (p53) stimulates transcription of PMS2, involved in DNA mismatch repair, by binding to the p53 response element in the first intron of the PMS2 gene (Chen and Sadowski 2005).
4. TP53 binds the PMS2 gene: p-S15,S20-TP53 Tetramer [nucleoplasm] + PMS2 Gene [nucleoplasm] => p-S15,S20-TP53 Tetramer:PMS2 Gene [nucleoplasm]
   rate = k_forcat_reaction_6806408 * species_3222171 * species_6806576
   Reactome R-HSA-6806408, PMID 15781865
   TP53 (p53) binds the p53 response element in the first intron of the PMS2 gene (Chen and Sadowski 2005).
5. TP53 binds the DDB2 gene: DDB2 Gene [nucleoplasm] + p-S15,S20-TP53 Tetramer [nucleoplasm] => p-S15,S20-TP53 Tetramer:DDB2 Gene [nucleoplasm]
   rate = k_forcat_reaction_6806417 * species_6806606 * species_3222171
   Reactome R-HSA-6806417, PMID 11971958
   TP53 (p53) binds the p53 response element in the 5'UTR-encoding region of the DDB2 gene. The p53 response element is present in the human DDB2 gene, but absent from the mouse Ddb2 gene (Tan and Chu 2002).
6. TP53 and AP-1 stimulate MSH2 expression: MSH2 Gene [nucleoplasm] => MSH2 [nucleoplasm]
   stimulator: AP-1:p-S15,S20-TP53 Tetramer:MSH2 Gene [nucleoplasm]
   rate = species_6806565^10 / (k_activator_modifierspeciesreference_6806394_positiveregulator_6806565^10 + species_6806565^10) * k_forcat_reaction_6806394 * species_6806564
   Reactome R-HSA-6806394, PMID 10984493, PMID 11350971
   TP53 and the AP-1 transcription factor complex cooperatively stimulate transcription of the MSH2 gene, involved in DNA mismatch repair, by binding to adjacent sites in the MSH2 promoter (Scherer et al. 2001). TP53 may stimulate transcription of MSH2 independently of the AP-1 complex when bound to a different p53 response element in the MSH2 promoter (Warnick et al. 2001).